EC 1.3.8.5: short-chain 2-methylacyl-CoA dehydrogenase

Other names: 2-methylacyl-CoA dehydrogenase; 2-methyl branched chain acyl-CoA dehydrogenase; 2-methyl-branched-chain-enoyl-CoA reductase; branched-chain acyl-CoA dehydrogenase
Class: Oxidoreductases (EC 1.-.-.-) > Acting on the CH-CH group of donors (EC 1.3.-.-) > With a flavin as acceptor (EC 1.3.8.-)
Reaction catalysed:
- 2-methylbutanoyl-CoA + oxidized [electron-transfer flavoprotein] + H(+) = (2E)-2-methylbut-2-enoyl-CoA + reduced [electron-transfer flavoprotein]
Rhea reactions: 2-methylbutanoyl-CoA + oxidized [electron-transfer flavoprotein] + H(+) = (2E)-2-methylbut-2-enoyl-CoA + reduced [electron-transfer flavoprotein] (RHEA:43780); 2-methylpropanoyl-CoA + oxidized [electron-transfer flavoprotein] + H(+) = 2-methylpropenoyl-CoA + reduced [electron-transfer flavoprotein] (RHEA:44180)
Comments:
- The mammalian enzyme catalyzes an oxidative reaction as a step in the mitochondrial beta-oxidation of short-chain 2-methyl fatty acids and participates in isoleucine degradation.
- The enzyme from the parasitic helminth Ascaris suum catalyzes a reductive reaction as part of a fermentation pathway, shuttling reducing power from the electron-transport chain to 2-methyl branched-chain enoyl CoA.
- Formerly EC 1.3.1.52 and EC 1.3.99.12.
Cofactors recorded on its proteins: FAD (10)
Pathways recorded on its proteins:
- Lipid metabolism; mitochondrial fatty acid beta-oxidation (6)
- Amino-acid degradation; L-isoleucine degradation (6)
- Amino-acid degradation; L-valine degradation (3)

Swiss-Prot proteins (10 in 7 organisms):
- Bos taurus (Bovine): ACAD8 (Q0NXR6), ACADSB (Q5EAD4)
- Dictyostelium discoideum (Social amoeba): acadsb (Q54RR5)
- Homo sapiens (Human): ACAD8 (Q9UKU7), ACADSB (P45954)
- Mus musculus (Mouse): Acad8 (Q9D7B6), Acadsb (Q9DBL1)
- Pongo abelii (Sumatran orangutan) (Pongo pygmaeus abelii): ACADSB (Q5RF40)
- Rattus norvegicus (Rat): Acadsb (P70584)
- Solanum tuberosum (Potato): 2MBCD (Q9FS88)
